Regulon: IlvY regulon
Species: Shewanella putrefaciens CN-32
Database: RegPrecise 3
Biological process: Branched-chain amino acid biosynthesis
Effector: Acetohydroxybutyrate; 2-Acetolactate
Regulator family: LysR
Regulator locus tag: Sputcn32_3616
Regulog: IlvY - Shewanellaceae
Regulator type: Transcription factor
Regulation mode: activator (repressor)
Size: 2 genes in 2 operons
Method: comparative genomics reconstruction; positions are relative to the first gene's start codon

Regulated operons:
Operon ilvC
  Sites: GTTGCGAATAATGCAAT at -147 (score 5); ATATCATTTTAAGCAAC at -116 (score 4.8)
  ilvC (Sputcn32_3615): Ketol-acid reductoisomerase (EC 1.1.1.86)
Operon ilvY
  Sites: GTTGCTTAAAATGATAT at -134 (score 4.8); ATTGCATTATTCGCAAC at -103 (score 5)
  ilvY (Sputcn32_3616): HTH-type transcriptional regulator IlvY
